MNXR167486: reaction in the MetaNetX namespace

Reaction: 1-O-hexadecyl-2-acetyl-sn-glycerol + H2O = H(+) + acetate + 1-O-hexadecyl-sn-glycerol
Mass and charge balanced.

The same reaction in each source database:
- Rhea 38563: 1-O-hexadecyl-2-acetyl-sn-glycerol + H2O = 1-O-hexadecyl-sn-glycerol + acetate + H(+)
